OR7A5 (olfactory receptor, family 7, subfamily A, member 5)
Signalling relations curated in SPIKE. Organism: Homo sapiens.

Member of: Olfactory receptors-F7 (family)